Candidate Homo sapiens genes, from OCR of the figure and alias matching: MTOR, RPS6KB2, RPTOR, MBOAT4, RPS6KB1

Caption: The molecular pathway of amino-acid-related (over) activation of mammalian target of rapamycin complex 1 (mTORC1) and the beneficial action of sheep/goat whey protein administration that mimics fasting. mTOR regulates diverse cellular processes, such as cell growth and proliferation, autophagy and protein synthesis and exists in two forms; mTORC1 and mTORC2. Two well-known substrates of mTORC1 are p70-S6 Kinase 1 (p70-S6K1), whose expression was measured in the present study and the eukaryotic initiation factor 4E-binding protein 1 (4EBP1). When they are phosphorylated, mRNA translation and, subsequently, protein synthesis are enhanced. The adaptor p62 is an important signaling molecule for the physiological function of mTORC1 since it interacts with signaling intermediates and activates S6K1 and 4EBP1. Whey protein, similar to fasting, inhibits the overactivation of mTOR and, therefore, exerts a potential protective role against diverse pathologies.
Paper: The Strong Antioxidant Sheep/Goat Whey Protein Protects Against mTOR Overactivation in Rats: A Mode of Action Mimicking Fasting. Efthalia Kerasioti, et al. Antioxidants (Basel). 2019 Mar;8(3):71. PMC6466539, Figure 5
Pathway figure: The molecular pathway of amino-acid-related (over) activation of mammalian target of rapamycin complex 1 (mTORC1) and the beneficial action of sheep/goat whey protein administration that mimics fasting
